Candidate Homo sapiens genes, from OCR of the figure and alias matching: BAX, GC, CLC, ATG7, ATG5

Caption: Schematic diagram characterizing the anticancer mechanism underlying the effects of H. zeylanica-E2 treatment in GC cells. H. zeylanica-E2 may increase GC apoptosis, autophagy, and cell cycle arrest, but may suppress GC migration. Apoptosis and autophagy are regulated by endogenous apoptosis-associated proteins (Bcl-2, Bax, caspase 3/7, and cleaved PARP), and autophagy-associated proteins (ATG7, ATG5, LC3-I, and LC3-II). Cell cycle arrest may occur in G0/G1 and G2/M. All of these anticancer effects may be partly ascribed to TNF-α activation of the proinflammatory COX-2 pathway. Taken together, these anticancer effects suggest that H. zeylanica-E2 has potential as a chemotherapeutic drug for the treatment of GC.
Paper: Anticancer Effects of Helminthostachys zeylanica Ethyl acetate Extracts on Human Gastric Cancer Cells through Downregulation of the TNF-α-activated COX-2-cPLA2-PGE2 Pathway. Ming-Ming Tsai, et al. J Cancer. 2021;12(23):7052-7068. PMC8558661, F10
Pathway figure: Anticancer Effects of Helminthostachys zeylanica Ethyl acetate Extracts on Human Gastric Cancer Cells through Downregulation of the TNF-Alpha-activated COX-2-cPLA2-PGE2 Pathway
